Candidate Homo sapiens genes, from OCR of the figure and alias matching: MTOR, DUSP1, DUSP3, DUSP14, DUSP7, CDC25A, CDC25B, TNF, DUSP22, CDC25C

Caption: A total of 29 signaling pathways were identified in the subset of significant peptides recognized by a group of 10 phosphatases. Each phosphatase, as well as its corresponding edges, is color coded. Pathway node size corresponds to number of peptides belonging to that pathway cluster, while edge weight corresponds to the number of peptides in the pathway cluster recognized by the phosphatase. Pathway nodes that are over-represented when compared to a background list encompassing all peptides on the microarray (p<0.001515) are shown in white, while all other pathway nodes are grey.
Paper: Phosphotyrosine Substrate Sequence Motifs for Dual Specificity Phosphatases. Bryan M. Zhao, et al. PLoS One. 2015;10(8):e0134984. PMC4547750, F4
Pathway figure: Phosphotyrosine Substrate Sequence Motifs for Dual Specificity Phosphatases
